Cyp2e1 (MGI:MGI:88607)
GO-CAM causal activity model. Organism: Mus musculus.

Annotated activities:
- Cyp2e1 acts causally upstream of or within response to bacterium [expression pattern: PMID 23012479]
- Cyp2e1 has monooxygenase activity [direct assay: PMID 14642533]
Other statements:
- Cyp2e1 (located in endoplasmic reticulum) [direct assay: PMID 16223484]